Pathway figure: The molecular mechanisms involved in HRASV12- and cyclin E1-induced replication stress and its resolution
Paper: Distinct mechanisms of replication stress induced by oncogenic RAS and cyclin E1 converge on R-loop-dependent fork reversal. Anna Oravetzova, et al. Nat Commun. 2026;17(NA). PMC13219726, F9
Candidate Homo sapiens genes, from OCR of the figure and alias matching: CCNE1, ZRANB3, SMARCAL1, PRIMPOL, MUS81

Caption: DNA replication stress induced by HRASV12 oncogene is driven by excessive reactive oxygen species (ROS) generated by the upregulation NADPH oxidase 1 and 4. This leads to PRDX2-mediated dissociation of the TIMELESS-TIPIN complex from the replisome, resulting in replication fork slowdown. The slow progression of replication forks towards head-on transcription complexes causes a gradual buildup of positive DNA supercoiling (+SC) in the DNA template, which promotes R-loop formation followed by ZRANB3/SMARCAL1-mediated fork reversal. Cyclin E1 overexpression increases intragenic origin firing, enhancing the frequency of head-on transcription-replication conflicts and concomitantly reducing replication fork velocity due to excessive origin firing, ultimately leading to the same outcome as observed with HRASV12. R-loop-mediated fork reversal is counteracted by RECQ1 DNA helicase, which unwinds reversed forks and promotes replication restart via the MUS81-LIG4-ELL pathway involving PRIMPOL repriming. This ensures the completion of DNA replication and proper chromosome segregation in mitosis. Persistent reversed forks impair chromosome segregation, giving rise to anaphase bridges and micronuclei, which can lead to chromosomal rearrangements. RNAPII, RNA polymerase II
